# CBX4
Type: protein
Organism: Homo sapiens
Identifier: O00257
Protein name: E3 SUMO-protein ligase CBX4

Targets:
1. CBX4 destabilizes ZEB2 by sumoylation at Lys866, Lys391. PMID 16061479
2. CBX4 down-regulates the activity of ZEB2 by sumoylation. PMID 16061479